An enzyme

Reaction:
* (R)-3-hydroxyacyl-CoA + NADP+ = 3-oxoacyl-CoA + NADPH + H+

Reactions in KEGG:
* (3R)-3-Hydroxyacyl-CoA + NADP+ <=> 3-Oxoacyl-CoA + NADPH + H+ (R01779)
* (R)-3-Hydroxybutanoyl-CoA + NADP+ <=> Acetoacetyl-CoA + NADPH + H+ (R01977)

Substrates:
* (R)-3-hydroxyacyl-CoA; NADP+

Products:
* 3-oxoacyl-CoA; NADPH; H+

Pathways:
* Glyoxylate and dicarboxylate metabolism (map00630)
* Butanoate metabolism (map00650)
* Metabolic pathways (map01100)
* Microbial metabolism in diverse environments (map01120)

The enzyme described above: acetoacetyl-CoA reductase
EC 1.1.1.36
Class: Oxidoreductases > Acting on the CH-OH group of donors > With NAD+ or NADP+ as acceptor
Systematic name: (R)-3-hydroxyacyl-CoA:NADP+ oxidoreductase
Also called: acetoacetyl coenzyme A reductase; hydroxyacyl coenzyme-A dehydrogenase; NADP-linked acetoacetyl CoA reductase; NADPH:acetoacetyl-CoA reductase; D(-)-beta-hydroxybutyryl CoA-NADP oxidoreductase; short chain beta-ketoacetyl(acetoacetyl)-CoA reductase; beta-ketoacyl-CoA reductase; D-3-hydroxyacyl-CoA reductase; (R)-3-hydroxyacyl-CoA dehydrogenase

Orthologs:
* acetoacetyl-CoA reductase (phbB, K00023)

History:
* EC 1.1.1.36 created 1961

References:
* WAKIL S and BRESSLER R. Studies on the mechanism of fatty acid synthesis. X. Reduced triphosphopyridine nucleotide-acetoacetyl coenzyme A reductase. J Biol Chem 237:687-93 (1962) PMID:14004466
